1-Methyl-3-isobutylxanthine (part 3 of 34)
Homo sapiens, Comparative Toxicogenomics Database, MeSH D015056

- [INS protein co-treated with Dexamethasone co-treated with 1-Methyl-3-isobutylxanthine co-treated with Indomethacin co-treated with bisphenol F] results in decreased expression of ANKRD11 mRNA (PMID 28628672)
- [INS protein co-treated with Dexamethasone co-treated with 1-Methyl-3-isobutylxanthine co-treated with Indomethacin co-treated with bisphenol S] results in decreased expression of ANKRD11 mRNA (PMID 28628672)
- [INS protein co-treated with Dexamethasone co-treated with 1-Methyl-3-isobutylxanthine co-treated with Indomethacin co-treated with bisphenol A] results in decreased expression of ANKRD12 mRNA (PMID 28628672)
- [INS protein co-treated with Dexamethasone co-treated with 1-Methyl-3-isobutylxanthine co-treated with Indomethacin co-treated with bisphenol F] results in decreased expression of ANKRD12 mRNA (PMID 28628672)
- [INS protein co-treated with Dexamethasone co-treated with 1-Methyl-3-isobutylxanthine co-treated with Indomethacin co-treated with bisphenol S] results in decreased expression of ANKRD12 mRNA (PMID 28628672)
- [INS protein co-treated with Dexamethasone co-treated with 1-Methyl-3-isobutylxanthine co-treated with Indomethacin co-treated with bisphenol A] results in increased expression of ANKRD13A mRNA (PMID 28628672)
- [INS protein co-treated with Dexamethasone co-treated with 1-Methyl-3-isobutylxanthine co-treated with Indomethacin co-treated with bisphenol F] results in increased expression of ANKRD13A mRNA (PMID 28628672)
- [INS protein co-treated with Dexamethasone co-treated with 1-Methyl-3-isobutylxanthine co-treated with Indomethacin co-treated with bisphenol S] results in decreased expression of ANKRD13A mRNA (PMID 28628672)
- [INS protein co-treated with Dexamethasone co-treated with 1-Methyl-3-isobutylxanthine co-treated with Indomethacin co-treated with bisphenol S] results in increased expression of ANKRD13B mRNA (PMID 28628672)
- [INS protein co-treated with Dexamethasone co-treated with 1-Methyl-3-isobutylxanthine co-treated with Indomethacin co-treated with bisphenol F] results in increased expression of ANKRD24 mRNA (PMID 28628672)
- [INS protein co-treated with Dexamethasone co-treated with 1-Methyl-3-isobutylxanthine co-treated with Indomethacin co-treated with bisphenol F] results in increased expression of ANKRD36B mRNA (PMID 28628672)
- [INS protein co-treated with Dexamethasone co-treated with 1-Methyl-3-isobutylxanthine co-treated with Indomethacin co-treated with bisphenol S] results in increased expression of ANKRD36B mRNA (PMID 28628672)
- [INS protein co-treated with Dexamethasone co-treated with 1-Methyl-3-isobutylxanthine co-treated with Indomethacin co-treated with bisphenol A] results in increased expression of ANKRD36BP1 mRNA (PMID 28628672)
- [INS protein co-treated with Dexamethasone co-treated with 1-Methyl-3-isobutylxanthine co-treated with Indomethacin co-treated with bisphenol A] results in decreased expression of ANKRD36BP2 mRNA (PMID 28628672)
- [INS protein co-treated with Dexamethasone co-treated with 1-Methyl-3-isobutylxanthine co-treated with Indomethacin co-treated with bisphenol S] results in decreased expression of ANKRD36BP2 mRNA (PMID 28628672)
- [INS protein co-treated with Dexamethasone co-treated with 1-Methyl-3-isobutylxanthine co-treated with Indomethacin co-treated with bisphenol A] results in decreased expression of ANKRD36C mRNA (PMID 28628672)
- [INS protein co-treated with Dexamethasone co-treated with 1-Methyl-3-isobutylxanthine co-treated with Indomethacin co-treated with bisphenol F] results in decreased expression of ANKRD36C mRNA (PMID 28628672)
- [INS protein co-treated with Dexamethasone co-treated with 1-Methyl-3-isobutylxanthine co-treated with Indomethacin co-treated with bisphenol S] results in decreased expression of ANKRD36C mRNA (PMID 28628672)
- [INS protein co-treated with Dexamethasone co-treated with 1-Methyl-3-isobutylxanthine co-treated with Indomethacin] results in decreased expression of ANKRD37 mRNA (PMID 28628672)
- [INS protein co-treated with Dexamethasone co-treated with 1-Methyl-3-isobutylxanthine co-treated with Indomethacin co-treated with bisphenol A] results in increased expression of ANKRD49 mRNA (PMID 28628672)
- [INS protein co-treated with Dexamethasone co-treated with 1-Methyl-3-isobutylxanthine co-treated with Indomethacin co-treated with bisphenol S] results in increased expression of ANKRD53 mRNA (PMID 28628672)
- [INS protein co-treated with Dexamethasone co-treated with 1-Methyl-3-isobutylxanthine co-treated with Indomethacin co-treated with bisphenol S] results in decreased expression of ANKS1A mRNA (PMID 28628672)
- [INS protein co-treated with Dexamethasone co-treated with 1-Methyl-3-isobutylxanthine co-treated with Indomethacin co-treated with bisphenol F] results in decreased expression of ANKZF1 mRNA (PMID 28628672)
- [INS protein co-treated with Dexamethasone co-treated with 1-Methyl-3-isobutylxanthine co-treated with Indomethacin co-treated with bisphenol A] results in decreased expression of ANP32A-IT1 mRNA (PMID 28628672)
- [INS protein co-treated with Dexamethasone co-treated with 1-Methyl-3-isobutylxanthine co-treated with Indomethacin co-treated with bisphenol F] results in decreased expression of ANP32A-IT1 mRNA (PMID 28628672)
- [INS protein co-treated with Dexamethasone co-treated with 1-Methyl-3-isobutylxanthine co-treated with Indomethacin co-treated with bisphenol S] results in decreased expression of ANP32A-IT1 mRNA (PMID 28628672)
- [INS protein co-treated with Dexamethasone co-treated with 1-Methyl-3-isobutylxanthine co-treated with Indomethacin co-treated with bisphenol A] results in decreased expression of ANP32BP1 mRNA (PMID 28628672)
- [INS protein co-treated with Dexamethasone co-treated with 1-Methyl-3-isobutylxanthine co-treated with Indomethacin co-treated with bisphenol F] results in decreased expression of ANP32BP1 mRNA (PMID 28628672)
- [INS protein co-treated with Dexamethasone co-treated with 1-Methyl-3-isobutylxanthine co-treated with Indomethacin co-treated with bisphenol A] results in increased expression of ANTXR2 mRNA (PMID 28628672)
- [INS protein co-treated with Dexamethasone co-treated with 1-Methyl-3-isobutylxanthine co-treated with Indomethacin co-treated with bisphenol F] results in increased expression of ANTXR2 mRNA (PMID 28628672)
- [INS protein co-treated with Dexamethasone co-treated with 1-Methyl-3-isobutylxanthine co-treated with Indomethacin co-treated with bisphenol A] results in decreased expression of ANXA10 mRNA (PMID 28628672)
- [INS protein co-treated with Dexamethasone co-treated with 1-Methyl-3-isobutylxanthine co-treated with Indomethacin co-treated with bisphenol F] results in decreased expression of ANXA10 mRNA (PMID 28628672)
- [INS protein co-treated with Dexamethasone co-treated with 1-Methyl-3-isobutylxanthine co-treated with Indomethacin] results in decreased expression of ANXA10 mRNA (PMID 28628672)
- [INS protein co-treated with Dexamethasone co-treated with 1-Methyl-3-isobutylxanthine co-treated with Indomethacin co-treated with bisphenol F] results in decreased expression of ANXA11 mRNA (PMID 28628672)
- [INS protein co-treated with Dexamethasone co-treated with 1-Methyl-3-isobutylxanthine co-treated with Indomethacin co-treated with bisphenol A] results in decreased expression of ANXA2P3 mRNA (PMID 28628672)
- [INS protein co-treated with Dexamethasone co-treated with 1-Methyl-3-isobutylxanthine co-treated with Indomethacin co-treated with bisphenol F] results in decreased expression of ANXA2P3 mRNA (PMID 28628672)
- [INS protein co-treated with Dexamethasone co-treated with 1-Methyl-3-isobutylxanthine co-treated with Indomethacin co-treated with bisphenol A] results in increased expression of ANXA3 mRNA (PMID 28628672)
- [INS protein co-treated with Dexamethasone co-treated with 1-Methyl-3-isobutylxanthine co-treated with Indomethacin co-treated with bisphenol S] results in increased expression of ANXA3 mRNA (PMID 28628672)
- [INS protein co-treated with Dexamethasone co-treated with 1-Methyl-3-isobutylxanthine co-treated with Indomethacin co-treated with bisphenol A] results in increased expression of ANXA6 mRNA (PMID 28628672)
- [Dexamethasone co-treated with 8-Bromo Cyclic Adenosine Monophosphate co-treated with 1-Methyl-3-isobutylxanthine] results in decreased expression of ANXA8 mRNA (PMID 16997883)
- [INS protein co-treated with Dexamethasone co-treated with 1-Methyl-3-isobutylxanthine co-treated with Indomethacin] results in increased expression of AOC3 mRNA (PMID 28628672)
- [INS protein co-treated with Dexamethasone co-treated with 1-Methyl-3-isobutylxanthine co-treated with Indomethacin] results in increased expression of AOX1 mRNA (PMID 28628672)
- [INS protein co-treated with Dexamethasone co-treated with 1-Methyl-3-isobutylxanthine co-treated with Indomethacin co-treated with bisphenol F] results in decreased expression of AP1B1 mRNA (PMID 28628672)
- [INS protein co-treated with Dexamethasone co-treated with 1-Methyl-3-isobutylxanthine co-treated with Indomethacin co-treated with bisphenol F] results in increased expression of AP1G1 mRNA (PMID 28628672)
- [INS protein co-treated with Dexamethasone co-treated with 1-Methyl-3-isobutylxanthine co-treated with Indomethacin co-treated with bisphenol A] results in increased expression of AP1S2 mRNA (PMID 28628672)
- [INS protein co-treated with Dexamethasone co-treated with 1-Methyl-3-isobutylxanthine co-treated with Indomethacin co-treated with bisphenol S] results in increased expression of AP1S2 mRNA (PMID 28628672)
- [INS protein co-treated with Dexamethasone co-treated with 1-Methyl-3-isobutylxanthine co-treated with Indomethacin co-treated with bisphenol F] results in increased expression of AP2A1 mRNA (PMID 28628672)
- [INS protein co-treated with Dexamethasone co-treated with 1-Methyl-3-isobutylxanthine co-treated with Indomethacin co-treated with bisphenol A] results in decreased expression of AP3B2 mRNA (PMID 28628672)
- [INS protein co-treated with Dexamethasone co-treated with 1-Methyl-3-isobutylxanthine co-treated with Indomethacin co-treated with bisphenol S] results in increased expression of AP3M2 mRNA (PMID 28628672)
- [INS protein co-treated with Dexamethasone co-treated with 1-Methyl-3-isobutylxanthine co-treated with Indomethacin co-treated with bisphenol F] results in increased expression of AP3S1 mRNA (PMID 28628672)
- [INS protein co-treated with Dexamethasone co-treated with 1-Methyl-3-isobutylxanthine co-treated with Indomethacin co-treated with bisphenol F] results in increased expression of AP3S2 mRNA (PMID 28628672)
- [INS protein co-treated with Dexamethasone co-treated with 1-Methyl-3-isobutylxanthine co-treated with Indomethacin co-treated with bisphenol F] results in decreased expression of AP5B1 mRNA (PMID 28628672)
- [INS protein co-treated with Dexamethasone co-treated with 1-Methyl-3-isobutylxanthine co-treated with Indomethacin co-treated with bisphenol S] results in decreased expression of AP5B1 mRNA (PMID 28628672)
- [INS protein co-treated with Dexamethasone co-treated with 1-Methyl-3-isobutylxanthine co-treated with Indomethacin co-treated with bisphenol A] results in increased expression of APCDD1 mRNA (PMID 28628672)
- [INS protein co-treated with Dexamethasone co-treated with 1-Methyl-3-isobutylxanthine co-treated with Indomethacin co-treated with bisphenol S] results in increased expression of APCDD1 mRNA (PMID 28628672)
- [INS protein co-treated with Dexamethasone co-treated with 1-Methyl-3-isobutylxanthine co-treated with Indomethacin] results in increased expression of APCDD1 mRNA (PMID 28628672)
- [INS protein co-treated with Dexamethasone co-treated with 1-Methyl-3-isobutylxanthine] results in increased expression of APCDD1 mRNA (PMID 28242765)
- [INS protein co-treated with Dexamethasone co-treated with 1-Methyl-3-isobutylxanthine co-treated with Indomethacin co-treated with bisphenol S] results in decreased expression of APEH mRNA (PMID 28628672)
- [INS protein co-treated with Dexamethasone co-treated with 1-Methyl-3-isobutylxanthine co-treated with Indomethacin co-treated with bisphenol F] results in decreased expression of APMAP mRNA (PMID 28628672)
- [INS protein co-treated with Dexamethasone co-treated with 1-Methyl-3-isobutylxanthine co-treated with Indomethacin co-treated with bisphenol A] results in increased expression of APOBEC3G mRNA (PMID 28628672)
- [INS protein co-treated with Dexamethasone co-treated with 1-Methyl-3-isobutylxanthine co-treated with Indomethacin] results in increased expression of APOC1 mRNA (PMID 28628672)
- [INS protein co-treated with Dexamethasone co-treated with 1-Methyl-3-isobutylxanthine co-treated with Indomethacin] results in increased expression of APOD mRNA (PMID 28628672)
- [INS protein co-treated with Dexamethasone co-treated with 1-Methyl-3-isobutylxanthine co-treated with Indomethacin co-treated with bisphenol A] results in increased expression of APOL3 mRNA (PMID 28628672)
- [INS protein co-treated with Dexamethasone co-treated with 1-Methyl-3-isobutylxanthine co-treated with Indomethacin co-treated with bisphenol A] results in increased expression of APOL4 mRNA (PMID 28628672)
- [INS protein co-treated with Dexamethasone co-treated with 1-Methyl-3-isobutylxanthine co-treated with Indomethacin co-treated with bisphenol A] results in increased expression of APOL6 mRNA (PMID 28628672)
- [INS protein co-treated with Dexamethasone co-treated with 1-Methyl-3-isobutylxanthine co-treated with Indomethacin co-treated with bisphenol A] results in decreased expression of APOO mRNA (PMID 28628672)
- [INS protein co-treated with Dexamethasone co-treated with 1-Methyl-3-isobutylxanthine co-treated with Indomethacin co-treated with bisphenol F] results in decreased expression of APOO mRNA (PMID 28628672)
- [INS protein co-treated with Dexamethasone co-treated with 1-Methyl-3-isobutylxanthine co-treated with Indomethacin co-treated with bisphenol A] results in decreased expression of APPL1 mRNA (PMID 28628672)
- [INS protein co-treated with Dexamethasone co-treated with 1-Methyl-3-isobutylxanthine co-treated with Indomethacin co-treated with bisphenol S] results in decreased expression of APPL1 mRNA (PMID 28628672)
- [INS protein co-treated with Dexamethasone co-treated with 1-Methyl-3-isobutylxanthine co-treated with Indomethacin co-treated with bisphenol S] results in decreased expression of AQP7 mRNA (PMID 28628672)
- [INS protein co-treated with Dexamethasone co-treated with 1-Methyl-3-isobutylxanthine co-treated with Indomethacin] results in increased expression of AQP7 mRNA (PMID 28628672)
- [INS protein co-treated with Dexamethasone co-treated with 1-Methyl-3-isobutylxanthine co-treated with Indomethacin] results in increased expression of AQP7P2 mRNA (PMID 28628672)
- [INS protein co-treated with Dexamethasone co-treated with 1-Methyl-3-isobutylxanthine co-treated with Indomethacin co-treated with bisphenol A] results in increased expression of ARAF mRNA (PMID 28628672)
- [INS protein co-treated with Dexamethasone co-treated with 1-Methyl-3-isobutylxanthine co-treated with Indomethacin co-treated with bisphenol A] results in decreased expression of AREG mRNA (PMID 28628672)
- [INS protein co-treated with Dexamethasone co-treated with 1-Methyl-3-isobutylxanthine co-treated with Indomethacin co-treated with bisphenol F] results in decreased expression of ARF1 mRNA (PMID 28628672)
- [INS protein co-treated with Dexamethasone co-treated with 1-Methyl-3-isobutylxanthine co-treated with Indomethacin co-treated with bisphenol F] results in increased expression of ARF3 mRNA (PMID 28628672)
- [INS protein co-treated with Dexamethasone co-treated with 1-Methyl-3-isobutylxanthine co-treated with Indomethacin co-treated with bisphenol A] results in decreased expression of ARGLU1 mRNA (PMID 28628672)
- [INS protein co-treated with Dexamethasone co-treated with 1-Methyl-3-isobutylxanthine co-treated with Indomethacin co-treated with bisphenol S] results in decreased expression of ARGLU1 mRNA (PMID 28628672)
- [INS protein co-treated with Dexamethasone co-treated with 1-Methyl-3-isobutylxanthine co-treated with Indomethacin co-treated with bisphenol A] results in increased expression of ARHGAP20 mRNA (PMID 28628672)
- [INS protein co-treated with Dexamethasone co-treated with 1-Methyl-3-isobutylxanthine co-treated with Indomethacin co-treated with bisphenol A] results in decreased expression of ARHGAP22 mRNA (PMID 28628672)
- [INS protein co-treated with Dexamethasone co-treated with 1-Methyl-3-isobutylxanthine co-treated with Indomethacin co-treated with bisphenol A] results in decreased expression of ARHGAP29 mRNA (PMID 28628672)
- [INS protein co-treated with Dexamethasone co-treated with 1-Methyl-3-isobutylxanthine co-treated with Indomethacin co-treated with bisphenol F] results in decreased expression of ARHGAP29 mRNA (PMID 28628672)
- [INS protein co-treated with Dexamethasone co-treated with 1-Methyl-3-isobutylxanthine co-treated with Indomethacin co-treated with bisphenol S] results in decreased expression of ARHGAP29 mRNA (PMID 28628672)
- [INS protein co-treated with Dexamethasone co-treated with 1-Methyl-3-isobutylxanthine co-treated with Indomethacin co-treated with bisphenol S] results in increased expression of ARHGAP39 mRNA (PMID 28628672)
- [INS protein co-treated with Dexamethasone co-treated with 1-Methyl-3-isobutylxanthine co-treated with Indomethacin co-treated with bisphenol S] results in increased expression of ARHGAP5-AS1 mRNA (PMID 28628672)
- [INS protein co-treated with Dexamethasone co-treated with 1-Methyl-3-isobutylxanthine co-treated with Indomethacin co-treated with bisphenol F] results in increased expression of ARHGEF1 mRNA (PMID 28628672)
- [INS protein co-treated with Dexamethasone co-treated with 1-Methyl-3-isobutylxanthine co-treated with Indomethacin co-treated with bisphenol S] results in increased expression of ARHGEF2 mRNA (PMID 28628672)
- [INS protein co-treated with Dexamethasone co-treated with 1-Methyl-3-isobutylxanthine co-treated with Indomethacin co-treated with bisphenol F] results in decreased expression of ARHGEF28 mRNA (PMID 28628672)
- [INS protein co-treated with Dexamethasone co-treated with 1-Methyl-3-isobutylxanthine co-treated with Indomethacin co-treated with bisphenol A] results in decreased expression of ARHGEF9 mRNA (PMID 28628672)
- [INS protein co-treated with Dexamethasone co-treated with 1-Methyl-3-isobutylxanthine co-treated with Indomethacin co-treated with bisphenol F] results in decreased expression of ARID2 mRNA (PMID 28628672)
- [INS protein co-treated with Dexamethasone co-treated with 1-Methyl-3-isobutylxanthine co-treated with Indomethacin co-treated with bisphenol S] results in increased expression of ARID5A mRNA (PMID 28628672)
- [INS protein co-treated with Dexamethasone co-treated with 1-Methyl-3-isobutylxanthine co-treated with Indomethacin co-treated with bisphenol A] results in decreased expression of ARIH2 mRNA (PMID 28628672)
- [INS protein co-treated with Dexamethasone co-treated with 1-Methyl-3-isobutylxanthine co-treated with Indomethacin co-treated with bisphenol S] results in decreased expression of ARIH2 mRNA (PMID 28628672)
- [INS protein co-treated with Dexamethasone co-treated with 1-Methyl-3-isobutylxanthine co-treated with Indomethacin co-treated with bisphenol A] results in increased expression of ARIH2OS mRNA (PMID 28628672)
- [INS protein co-treated with Dexamethasone co-treated with 1-Methyl-3-isobutylxanthine co-treated with Indomethacin co-treated with bisphenol A] results in decreased expression of ARL17A mRNA (PMID 28628672)
- [INS protein co-treated with Dexamethasone co-treated with 1-Methyl-3-isobutylxanthine co-treated with Indomethacin co-treated with bisphenol S] results in decreased expression of ARL17A mRNA (PMID 28628672)
- [INS protein co-treated with Dexamethasone co-treated with 1-Methyl-3-isobutylxanthine co-treated with Indomethacin co-treated with bisphenol S] results in decreased expression of ARL17B mRNA (PMID 28628672)
- [INS protein co-treated with Dexamethasone co-treated with 1-Methyl-3-isobutylxanthine co-treated with Indomethacin co-treated with bisphenol F] results in increased expression of ARL2BP mRNA (PMID 28628672)
- [INS protein co-treated with Dexamethasone co-treated with 1-Methyl-3-isobutylxanthine co-treated with Indomethacin co-treated with bisphenol F] results in increased expression of ARL6IP4 mRNA (PMID 28628672)
- [INS protein co-treated with Dexamethasone co-treated with 1-Methyl-3-isobutylxanthine co-treated with Indomethacin co-treated with bisphenol F] results in increased expression of ARL8A mRNA (PMID 28628672)
- [INS protein co-treated with Dexamethasone co-treated with 1-Methyl-3-isobutylxanthine co-treated with Indomethacin] results in decreased expression of ARMC9 mRNA (PMID 28628672)
- [INS protein co-treated with Dexamethasone co-treated with 1-Methyl-3-isobutylxanthine co-treated with Indomethacin co-treated with bisphenol A] results in increased expression of ARMCX1 mRNA (PMID 28628672)
- [INS protein co-treated with Dexamethasone co-treated with 1-Methyl-3-isobutylxanthine co-treated with Indomethacin co-treated with bisphenol A] results in decreased expression of ARNT2 mRNA (PMID 28628672)
- [INS protein co-treated with Dexamethasone co-treated with 1-Methyl-3-isobutylxanthine co-treated with Indomethacin] results in decreased expression of ARNT2 mRNA (PMID 28628672)
- [INS protein co-treated with Dexamethasone co-treated with 1-Methyl-3-isobutylxanthine co-treated with Indomethacin co-treated with bisphenol F] results in decreased expression of ARPC1B mRNA (PMID 28628672)
- [INS protein co-treated with Dexamethasone co-treated with 1-Methyl-3-isobutylxanthine co-treated with Indomethacin co-treated with bisphenol S] results in decreased expression of ARPC1B mRNA (PMID 28628672)
- [INS protein co-treated with Dexamethasone co-treated with 1-Methyl-3-isobutylxanthine co-treated with Indomethacin co-treated with bisphenol F] results in decreased expression of ARPC3 mRNA (PMID 28628672)
- [INS protein co-treated with Dexamethasone co-treated with 1-Methyl-3-isobutylxanthine co-treated with Indomethacin co-treated with bisphenol A] results in decreased expression of ARPC5 mRNA (PMID 28628672)
- [INS protein co-treated with Dexamethasone co-treated with 1-Methyl-3-isobutylxanthine co-treated with Indomethacin co-treated with bisphenol S] results in decreased expression of ARPC5 mRNA (PMID 28628672)
- [INS protein co-treated with Dexamethasone co-treated with 1-Methyl-3-isobutylxanthine co-treated with Indomethacin co-treated with bisphenol A] results in decreased expression of ARPC5L mRNA (PMID 28628672)
- [INS protein co-treated with Dexamethasone co-treated with 1-Methyl-3-isobutylxanthine co-treated with Indomethacin co-treated with bisphenol F] results in decreased expression of ARPC5L mRNA (PMID 28628672)
- [INS protein co-treated with Dexamethasone co-treated with 1-Methyl-3-isobutylxanthine co-treated with Indomethacin co-treated with bisphenol A] results in increased expression of ARRDC2 mRNA (PMID 28628672)
- [INS protein co-treated with Dexamethasone co-treated with 1-Methyl-3-isobutylxanthine co-treated with Indomethacin co-treated with bisphenol F] results in increased expression of ARRDC2 mRNA (PMID 28628672)
- [INS protein co-treated with Dexamethasone co-treated with 1-Methyl-3-isobutylxanthine co-treated with Indomethacin co-treated with bisphenol F] results in increased expression of ARSG mRNA (PMID 28628672)
- [INS protein co-treated with Dexamethasone co-treated with 1-Methyl-3-isobutylxanthine co-treated with Indomethacin co-treated with bisphenol S] results in increased expression of ARSG mRNA (PMID 28628672)
- [INS protein co-treated with Dexamethasone co-treated with 1-Methyl-3-isobutylxanthine co-treated with Indomethacin co-treated with bisphenol F] results in decreased expression of ASB7 mRNA (PMID 28628672)
- [INS protein co-treated with Dexamethasone co-treated with 1-Methyl-3-isobutylxanthine co-treated with Indomethacin co-treated with bisphenol S] results in decreased expression of ASB7 mRNA (PMID 28628672)
- [INS protein co-treated with Dexamethasone co-treated with 1-Methyl-3-isobutylxanthine co-treated with Indomethacin co-treated with bisphenol A] results in decreased expression of ASCC3 mRNA (PMID 28628672)
- [INS protein co-treated with Dexamethasone co-treated with 1-Methyl-3-isobutylxanthine co-treated with Indomethacin co-treated with bisphenol S] results in decreased expression of ASCC3 mRNA (PMID 28628672)
- [INS protein co-treated with Dexamethasone co-treated with 1-Methyl-3-isobutylxanthine co-treated with Indomethacin co-treated with bisphenol S] results in decreased expression of ASH1L-AS1 mRNA (PMID 28628672)
- [INS protein co-treated with Dexamethasone co-treated with 1-Methyl-3-isobutylxanthine co-treated with Indomethacin co-treated with bisphenol A] results in decreased expression of ASL mRNA (PMID 28628672)
- [INS protein co-treated with Dexamethasone co-treated with 1-Methyl-3-isobutylxanthine co-treated with Indomethacin co-treated with bisphenol F] results in decreased expression of ASL mRNA (PMID 28628672)
- [INS protein co-treated with Dexamethasone co-treated with 1-Methyl-3-isobutylxanthine co-treated with Indomethacin co-treated with bisphenol S] results in decreased expression of ASL mRNA (PMID 28628672)
- [INS protein co-treated with Dexamethasone co-treated with 1-Methyl-3-isobutylxanthine co-treated with Indomethacin co-treated with bisphenol F] results in decreased expression of ASMTL-AS1 mRNA (PMID 28628672)
- [INS protein co-treated with Dexamethasone co-treated with 1-Methyl-3-isobutylxanthine co-treated with Indomethacin co-treated with bisphenol S] results in decreased expression of ASMTL-AS1 mRNA (PMID 28628672)
- [INS protein co-treated with Dexamethasone co-treated with 1-Methyl-3-isobutylxanthine co-treated with Indomethacin co-treated with bisphenol A] results in increased expression of ASPA mRNA (PMID 28628672)
- [INS protein co-treated with Dexamethasone co-treated with 1-Methyl-3-isobutylxanthine co-treated with Indomethacin co-treated with bisphenol S] results in decreased expression of ASPH mRNA (PMID 28628672)
- [INS protein co-treated with Dexamethasone co-treated with 1-Methyl-3-isobutylxanthine co-treated with Indomethacin co-treated with bisphenol A] results in increased expression of ASPN mRNA (PMID 28628672)
- [INS protein co-treated with Dexamethasone co-treated with 1-Methyl-3-isobutylxanthine co-treated with Indomethacin] results in decreased expression of ASPN mRNA (PMID 28628672)
- [INS protein co-treated with Dexamethasone co-treated with 1-Methyl-3-isobutylxanthine co-treated with Indomethacin co-treated with bisphenol A] results in increased expression of ASPRV1 mRNA (PMID 28628672)
- [INS protein co-treated with Dexamethasone co-treated with 1-Methyl-3-isobutylxanthine co-treated with Indomethacin co-treated with bisphenol F] results in increased expression of ASPRV1 mRNA (PMID 28628672)
- [INS protein co-treated with Dexamethasone co-treated with 1-Methyl-3-isobutylxanthine co-treated with Indomethacin co-treated with bisphenol S] results in increased expression of ASPSCR1 mRNA (PMID 28628672)
- [INS protein co-treated with Dexamethasone co-treated with 1-Methyl-3-isobutylxanthine co-treated with Indomethacin co-treated with bisphenol A] results in decreased expression of ASRGL1 mRNA (PMID 28628672)
- [INS protein co-treated with Dexamethasone co-treated with 1-Methyl-3-isobutylxanthine co-treated with Indomethacin co-treated with bisphenol F] results in decreased expression of ASRGL1 mRNA (PMID 28628672)
- [INS protein co-treated with Dexamethasone co-treated with 1-Methyl-3-isobutylxanthine co-treated with Indomethacin co-treated with bisphenol S] results in decreased expression of ASRGL1 mRNA (PMID 28628672)
- [INS protein co-treated with Dexamethasone co-treated with 1-Methyl-3-isobutylxanthine co-treated with Indomethacin co-treated with bisphenol A] results in increased expression of ASS1P13 mRNA (PMID 28628672)
- [INS protein co-treated with Dexamethasone co-treated with 1-Methyl-3-isobutylxanthine co-treated with Indomethacin co-treated with bisphenol F] results in decreased expression of ASXL2 mRNA (PMID 28628672)
- [INS protein co-treated with Dexamethasone co-treated with 1-Methyl-3-isobutylxanthine co-treated with Indomethacin co-treated with bisphenol F] results in increased expression of ATF6 mRNA (PMID 28628672)
- [INS protein co-treated with Dexamethasone co-treated with 1-Methyl-3-isobutylxanthine co-treated with Indomethacin co-treated with bisphenol A] results in increased expression of ATG5 mRNA (PMID 28628672)
- [INS protein co-treated with Dexamethasone co-treated with 1-Methyl-3-isobutylxanthine co-treated with Indomethacin co-treated with bisphenol S] results in increased expression of ATG5 mRNA (PMID 28628672)
- [INS protein co-treated with Dexamethasone co-treated with 1-Methyl-3-isobutylxanthine co-treated with Indomethacin co-treated with bisphenol S] results in decreased expression of ATG7 mRNA (PMID 28628672)
- [INS protein co-treated with Dexamethasone co-treated with 1-Methyl-3-isobutylxanthine co-treated with Indomethacin co-treated with bisphenol A] results in decreased expression of ATL3 mRNA (PMID 28628672)
- [INS protein co-treated with Dexamethasone co-treated with 1-Methyl-3-isobutylxanthine co-treated with Indomethacin co-treated with bisphenol S] results in decreased expression of ATOSA mRNA (PMID 28628672)
- [INS protein co-treated with Dexamethasone co-treated with 1-Methyl-3-isobutylxanthine co-treated with Indomethacin co-treated with bisphenol S] results in increased expression of ATP13A3 mRNA (PMID 28628672)
- [INS protein co-treated with Dexamethasone co-treated with 1-Methyl-3-isobutylxanthine co-treated with Indomethacin] results in increased expression of ATP1A2 mRNA (PMID 28628672)
